PDE6D
Organism: Homo sapiens
Identifier: O43924
Protein name: Retinal rod rhodopsin-sensitive cGMP 3',5'-cyclic phosphodiesterase subunit delta

Regulation collected from pathway and interaction resources:
- GRK1 (Rhodopsin kinase GRK1) inhibits PDE6D [HPRD, PhosphoPoint, Wang; PMID 16473576]
- GRK7 (Opsin kinase GRK7) acts on PDE6D [HPRD, PhosphoPoint; PMID 16473576]
- Signalling regulators without a cited paper, each inhibits PDE6D: RCVRN [Wang]
- Binding partners, no direction known: ARL15 [HPRD, HuRI, IntAct, SPIKE; PMID 16169070, 32296183]; ARL16 [HuRI, IntAct; PMID 25416956, 31515488, 32296183]; ARL2 [HINT, HPRD, HuRI, InnateDB, IntAct, Lit-BM-17, SPIKE; PMID 11980706, 18588884, 33961781, 25416956, 16189514, 21516116, 27107012, 31515488, 32296183]; ARL3 [HINT, HPRD, HuRI, IntAct, Lit-BM-17, SPIKE; PMID 10518933, 11980706, 30257685, 33961781, 35271311, 16169070, 18588884, 32296183]; CDC42 [HPRD, SPIKE; PMID 16169070]; CETN3 [HPRD, SPIKE; PMID 16169070]; FAM219A [HINT, HPRD, SPIKE; PMID 33961781, 16169070]; GNAI1 [HPRD, SPIKE; PMID 11980706, 16189514]; HRAS [HINT, HPRD, InnateDB, Lit-BM-17; PMID 11786539, 11980706]; KRAS [DIP, HINT; PMID 23698361, 27791178, 35104933]; PTGIR [HPRD, Lit-BM-17; PMID 16527812]; RAB13 [HPRD, Lit-BM-17, SPIKE; PMID 9712853, 16189514]; RAB18 [HPRD, SPIKE; PMID 16169070]; RAD23A [HPRD, SPIKE; PMID 16189514, 16713569]; RAP1A [HINT, HPRD, InnateDB, Lit-BM-17, SPIKE; PMID 11786539, 11980706, 30257685, 16189514]; RAP2B [HPRD, SPIKE; PMID 11786539, 16189514]; RASA1 [HPRD, SPIKE; PMID 11786539, 16189514]; RHEB [HINT, HPRD, IntAct, Lit-BM-17, SPIKE; PMID 11980706, 22002721, 23698361, 23559067, 16189514]; RHOA [HPRD, SPIKE; PMID 11786539, 16189514]; RND1 [HINT, HPRD, InnateDB; PMID 11786539, 11980706]; RPGR [HINT, HPRD, IntAct, Lit-BM-17, SPIKE; PMID 23559067, 30257685, 33961781, 9990021, 27173435, 16189514]

Intercellular roles and location: intracellular, receptor